Organism: Aromatoleum aromaticum (strain DSM 19018 / LMG 30748 / EbN1) (Azoarcus sp. (strain EbN1))

Sub-pathway: chorismate from D-erythrose 4-phosphate and phosphoenolpyruvate
Step 2 of 7: 3-dehydroquinate synthase, gene aroB (AZOSEA12440), UniProt Q5P5P3, EC 4.2.3.4
  7-phospho-2-dehydro-3-deoxy-D-arabino-heptonate = 3-dehydroquinate + phosphate [RHEA:21968]
  Cofactors: Co(2+), Zn(2+), NAD(+)
  Location: Cytoplasm
  Evidence for the pathway: by sequence model
Step 3 of 7: 3-dehydroquinate dehydratase, gene aroD (AZOSEA01270), UniProt Q5P8W0, EC 4.2.1.10
  3-dehydroquinate = 3-dehydroshikimate + H2O [RHEA:21096]
  Evidence for the pathway: by sequence model
Step 4 of 7: Shikimate dehydrogenase (NADP(+)), gene aroE (AZOSEA09370), UniProt Q5P6J9, EC 1.1.1.25
  shikimate + NADP(+) = 3-dehydroshikimate + NADPH + H(+) [RHEA:17737]
  Function: Involved in the biosynthesis of the chorismate, which leads to the biosynthesis of aromatic amino acids. Catalyzes the reversible NADPH linked reduction of 3-dehydroshikimate (DHSA) to yield shikimate (SA).
  Evidence for the pathway: by sequence model
Step 5 of 7: Shikimate kinase, gene aroK (AZOSEA12450), UniProt Q5P5P2, EC 2.7.1.71
  shikimate + ATP = 3-phosphoshikimate + ADP + H(+) [RHEA:13121]
  Cofactors: Mg(2+)
  Location: Cytoplasm
  Evidence for the pathway: by sequence model
Step 7 of 7: Chorismate synthase, gene aroC (AZOSEA26880), UniProt Q5P1K1, EC 4.2.3.5
  5-O-(1-carboxyvinyl)-3-phosphoshikimate = chorismate + phosphate [RHEA:21020]
  Cofactors: FMNH2
  Evidence for the pathway: by sequence model

Pathway: chorismate biosynthesis (metabolic intermediate biosynthesis) in Aromatoleum aromaticum (strain DSM 19018 / LMG 30748 / EbN1) (Azoarcus sp. (strain EbN1)).
